Increased benzoxazinoid (Bx) levels in wheat seedlings via jasmonic acid treatment and etiolation and their effects on Bx genes including Bx6
Increased benzoxazinoid (Bx) levels in wheat seedlings via jasmonic acid treatment and etiolation and their effects on Bx genes including Bx6. Masayuki Sue, et al. Biochem Biophys Rep. 2021 Sep;27:101059. PMC8220570, F1

Biosynthetic pathway of benzoxazinones. The subcellular localization of each enzyme is predicted from its primary structure. Genes yet to be identified are marked in gray. Bx10–Bx14 are based on the enzymes in maize.
